Spmap2 (MGI:MGI:1338756)
Organism: Mus musculus
Type: Gene Ontology causal activity model

Annotated activities:
- Spmap2 acts causally upstream of or within spermatogenesis [mutant phenotype: PMID 10747865]
- Spmap2 has protein binding; input Cct5 [physical interaction: PMID 10747865]
Other statements:
- Spmap2 (located in cytoplasm) [author statement supported by traceable reference: PMID 10747865]